PPP1R15A (protein phosphatase 1 regulatory subunit 15A)
Homo sapiens, CollecTRI2

Regulator class: DNA-binding transcription factor
Content: signed links from curated resources and from text mining of abstracts (ExTRI2); counts in brackets are statements of an increase or a decrease

Activated targets (10):
- CASP3 (caspase 3): ExTRI2; PMID 25210702
- IL6 (interleukin 6): ExTRI2; PMID 36430227
- CCND1 (cyclin D1): ExTRI2; PMID 25420998
- HSPA5 (heat shock protein family A (Hsp70) member 5): ExTRI2; PMID 12824288
- CDKN1A (cyclin dependent kinase inhibitor 1A): ExTRI2, GOA (3 up, 0 down); PMID 17487408
- CCL2 (C-C motif chemokine ligand 2): ExTRI2; PMID 25832002
- MYH9 (myosin heavy chain 9): ExTRI2; PMID 20625881
- IL1B (interleukin 1 beta): ExTRI2; PMID 25832002
- STAT3 (signal transducer and activator of transcription 3): ExTRI2 (2 up, 0 down); PMID 36430227
- TP53 (tumor protein p53): GOA

Repressed targets (6):
- FOLH1 (folate hydrolase 1): ExTRI2; PMID 27802424
- MTOR (mechanistic target of rapamycin kinase): ExTRI2 (0 up, 2 down); PMID 21439266, 21983129
- AKT1 (AKT serine/threonine kinase 1): ExTRI2 (0 up, 4 down); PMID 3789194, 23907468
- TNF (tumor necrosis factor): ExTRI2; PMID 36430227
- VEGFA (vascular endothelial growth factor A): ExTRI2; PMID 21688289
- DDIT3 (DNA damage inducible transcript 3): ExTRI2, GOA (1 up, 2 down); PMID 12824288, 25420998
